A biochemical reaction

Equation:
Hydrogen sulfide + NADP+ <=> Sulfur + NADPH + H+

Compounds:
NADPH (C00005, C21H30N7O17P3)
NADP+ (C00006, C21H29N7O17P3)
H+ (C00080, H)
Sulfur (C00087, S)
Hydrogen sulfide (C00283, H2S)

Substrate-product pairs:
NADPH / NADP+ (RC00001)
Sulfur / Hydrogen sulfide (RC00227)

Pathways:
Sulfur metabolism (map00920)
Metabolic pathways (map01100)
Microbial metabolism in diverse environments (map01120)
Sulfur cycle (map01320)

Modules:
Sulfur reduction, sulfur => sulfide (M00986)

The reaction described above: hydrogen sulfide:NADP+ oxidoreductase (CoA-dependent)
KEGG reaction R10438

Enzymes:
NAD(P)H sulfur oxidoreductase (CoA-dependent) (EC 1.8.1.18)

Orthologs:
CoA-dependent NAD(P)H sulfur oxidoreductase (CoADR, K18367)
